TBX3
Type: protein
Organism: Homo sapiens
Identifier: O15119
Protein name: T-box transcription factor TBX3

Targets:
TBX3 represses the expression of CDH1 by transcriptional regulation (indirect). PMID 25595898
TBX3 represses the expression of CDKN1A by transcriptional regulation. PMID 25211658
TBX3 represses the expression of CDKN2A by transcriptional regulation. PMID 25211658